Phosphamidon
Rattus norvegicus, Comparative Toxicogenomics Database, MeSH D010707

Phosphamidon results in decreased activity of protein:
- Maoa, Maob (PMID 12018584)
